Pyridoxine 5'-phosphate biosynthesis in Mycobacterium sp. (strain MCS)

Class: Cofactor biosynthesis

Sub-pathway: pyridoxine 5'-phosphate from D-erythrose 4-phosphate
Step 3 of 5: Putative phosphoserine aminotransferase, gene serC (Mmcs_4464), UniProt Q1B3G6, EC 2.6.1.52
  O-phospho-L-serine + 2-oxoglutarate = 3-phosphooxypyruvate + L-glutamate [RHEA:14329]
  4-(phosphooxy)-L-threonine + 2-oxoglutarate = (R)-3-hydroxy-2-oxo-4-phosphooxybutanoate + L-glutamate [RHEA:16573]
  Cofactors: pyridoxal 5'-phosphate
  Location: Cytoplasm
  Evidence for the pathway: by sequence model
